WDR25: innate immunity interactions
Curated in InnateDB. Organism: Homo sapiens.

TRIM23 interacts with WDR25 (physical association). two hybrid, PMID 25416956